MNXR112168: L-phenylalanine,NADPH:oxygen oxidoreductase (N-hydroxylating, decarboxylating)

Reaction: (Z)-phenylacetaldehyde oxime + CO2 + 2 [Oxidized NADPH---hemoprotein reductase] + 3 H2O = 2 [Reduced NADPH---hemoprotein reductase] + 2 O2 + L-phenylalanine
Not balanced or not checked.
Compounds:
- (Z)-phenylacetaldehyde oxime (MNXM1108059; chebi:50723), C8H9NO, charge 0, SMILES O/N=C\CC1=CC=CC=C1
- CO2 (MNXM13; chebi:16526), CO2, charge 0, SMILES O=C=O
- [Oxidized NADPH---hemoprotein reductase] (MNXM729103; keggC:C03161)
- H2O (WATER; mnx:WATER), H2O, charge 0, SMILES [H]O[H]
- [Reduced NADPH---hemoprotein reductase] (MNXM728239; keggC:C03024)
- O2 (MNXM735438; chebi:15379), O2, charge 0, SMILES O=O
- L-phenylalanine (MNXM741664; chebi:58095), C9H11NO2, charge 0, SMILES [NH3+][C@@H](CC1=CC=CC=C1)C(=O)[O-]
EC numbers: 1.14.14.40 (phenylalanine N-monooxygenase)

The same reaction in each source database:
- KEGG R08652 (L-phenylalanine,NADPH:oxygen oxidoreductase (N-hydroxylating, decarboxylating)): L-Phenylalanine + 2 Oxygen + 2 [Reduced NADPH---hemoprotein reductase] <=> (Z)-Phenylacetaldehyde oxime + 2 [Oxidized NADPH---hemoprotein reductase] + CO2 + 3 H2O
